Reaction: ATP + H2O + 5-Phospho-alpha-D-ribose 1-diphosphate + Imidazole-4-acetate <-> ADP + Phosphate + Diphosphate + 1-(5-Phosphoribosyl)imidazole-4-acetate (SABIO-RK)